Reaction: 1-hexadecanoyl-2-6,9,12-octadecatrienoyl-sn-glycerol-3-phosphate (MNXM1093529) + choline (MNXM90) = Phosphatidylcholine(16:0/18:3(6Z,9Z,12Z)) (MNXM1093724) + H2O (WATER)
Not balanced or not checked.
Compounds:
- 1-hexadecanoyl-2-6,9,12-octadecatrienoyl-sn-glycerol-3-phosphate (MNXM1093529; biggM:pa160183n6)
- choline (MNXM90; chebi:15354), C5H14NO, charge 1, SMILES C[N+](C)(C)CCO
- Phosphatidylcholine(16:0/18:3(6Z,9Z,12Z)) (MNXM1093724; biggM:pc160183n6)
- H2O (WATER; mnx:WATER), H2O, charge 0, SMILES [H]O[H]

The same reaction in each source database:
- BiGG: Choline C5H14NO + H+ + 1-hexadecanoyl-2-6,9,12-octadecatrienoyl-sn-glycerol-3-phosphate = H2O H2O + Phosphatidylcholine(16:0/18:3(6Z,9Z,12Z))

Names: Phospholipase D (16:0/18:3(6Z,9Z,12Z)) (phosphatidylcholine)

Source identifiers: BiGG PLDPC_PALM_GLNA_c
MetaNetX MNXR162162
